Curated chemical-gene interactions, Comparative Toxicogenomics Database
Organism: Bos taurus

Interactions in context:
- the compound inhibits the reaction [Dichlorvos results in decreased activity of ACHE protein] (PMID 3421541)
- the compound inhibits the reaction [Dichlorvos results in decreased activity of BCHE protein] (PMID 3421541)

Effects on cell and tissue processes:
- the compound inhibits the reaction [isopropyl methylphosphonic acid analog results in decreased cholinesterase activity], in Brain (PMID 27387540)

Compound: pralidoxime (MeSH C028797)
